WIPI1 (Homo sapiens): relations recorded in Comparative Toxicogenomics Database
This database curates links between chemicals and genes. Its gene-to-gene pairs are inferred by rule, often only because both genes are linked to the same chemical, so the cited papers may not show a direct effect.

WIPI1 has its state changed by ADIPOQ [PMID 19081562, 29389661, 32088792]; AKR1C3 [PMID 19010312, 20036328, 29389661, 32088792]; BMP15 [PMID 22366471, 29389661, 32088792]; BMP2 [PMID 23313114, 29389661, 32088792]; CGA [PMID 19501113, 20378682, 22451503, 29389661, 32088792]; CGB3 [PMID 8263139, 18191855, 19368227, 20130263, 22429990, 22461451 and 3 more]; CGB5 [PMID 8263139, 18191855, 19368227, 20130263, 22429990, 22461451 and 3 more]; CGB8 [PMID 8263139, 18191855, 19368227, 20130263, 22429990, 22461451 and 3 more]; COMT [PMID 15288375, 29389661, 32088792]; CYP19A1 [PMID 9435150, 16024248, 16030167, 16054388, 16569475, 21259292 and 5 more]; CYP1A1 [PMID 29389661, 31374317, 32088792]; CYP2C19 [PMID 9714305, 29389661, 32088792]; ESR1 [PMID 16061840, 29389661, 32088792]; ESRRA [PMID 20351196, 29389661, 32088792]; FGF8 [PMID 29389661, 32088792]; FGF9 [PMID 22798350, 29389661, 32088792]; FSHB [PMID 8263139, 17028438, 18535249, 19081562, 19501113, 22067323 and 13 more]; GDF9 [PMID 22366471, 29389661, 32088792]; HSD17B1 [PMID 16054388, 18855374, 29389661, 32088792]; HSD17B12 [PMID 16166196, 17280614, 17641292, 29389661, 32088792]; HSD17B2 [PMID 16054388, 29389661, 32088792]; HSD17B4 [PMID 16054388, 29389661, 32088792]; HSD17B7 [PMID 16054388, 29389661, 32088792]; IGF1 [PMID 17656051, 19081562, 21239528, 21315524, 22798350, 23152920 and 3 more]; IGF2 [PMID 24055520, 29389661, 32088792].
WIPI1 has its state changed by LHB [PMID 8263139, 19394185, 23433069, 29389661, 32088792]; NAMPT [PMID 23315983, 29389661, 32088792]; PRL [PMID 2943108, 12650681, 29389661, 32088792]; SULT1E1 [PMID 29389661, 32088792]; TGFB1 [PMID 18635743, 29389661, 32088792]; TNF [PMID 16030167, 29389661, 32088792].
WIPI1 is affected by 1-[(4-chlorophenyl)-phenylmethyl]-4-methylpiperazine [PMID 15342952]; 1-naphthyl isothiocyanate [PMID 17175557]; 17beta-estradiol [PMID 22217510, 22574217, 29389661, 32088792]; 17beta-hydroxy-5alpha-androstan-3-one [PMID 29581250]; 2,2',4,4'-Tetrabromodiphenyl ether [PMID 19095052, 31173147, 31675489]; 2,4,6-tribromophenol [PMID 31675489]; 3,3',5,5'-tetrabromobisphenol A [PMID 31675489]; CGP 52608 [PMID 28238834]; Copper [PMID 20971185]; Enterolactone [PMID 19167446]; FREE Fe [PMID 20368581]; Iron [PMID 20368581]; N(alpha)-methyl-L-tryptophan [PMID 31054353]; T-2 toxin [PMID 31863870]; aflatoxin B1 [PMID 22100608, 27153756, 30157460]; all-trans-retinoic acid [PMID 23724009, 33167477]; alpha phellandrene [PMID 25075043]; amiodarone [PMID 15342952, 17567588]; amitriptyline [PMID 15342952, 17175557]; atrazine [PMID 22378314]; benzo[a]pyrene diol epoxide I [PMID 26238291]; bisphenol A [PMID 25047013, 25181051, 30903817, 30951980, 31675489]; calcitriol [PMID 16002434, 21592394]; chlorpromazine [PMID 15342952, 17175557]; cisplatin [PMID 27392435].
WIPI1 is affected by clomipramine [PMID 15342952, 17175557]; clozapine [PMID 15342952, 17175557]; copper(II) sulfate [PMID 19549813]; coumestrol [PMID 19167446]; cyclosporin A [PMID 20106945, 21632981, 25562108, 27989131]; decabromodiphenyl ether [PMID 31675489]; deoxynivalenol [PMID 31863870, 35307453]; erythromycin A [PMID 17175557]; ethanol [PMID 28986285]; flecainide [PMID 15342952, 17175557]; fluoxetine [PMID 15342952, 17175557, 17567588]; formaldehyde [PMID 23649840]; haloperidol [PMID 17175557]; imipramine [PMID 15342952, 17567588]; ketoconazole [PMID 15342952, 17175557]; menadione [PMID 20044591]; methylmercury chloride [PMID 23179753, 27188386, 28001369]; nickel sulfate [PMID 22714537]; niclosamide [PMID 36318118]; norethisterone acetate [PMID 22217510]; paracetamol [PMID 22230336]; pentamidine [PMID 15342952]; perfluorooctanoic acid [PMID 36326898]; perhexiline [PMID 15342952, 17175557]; procainamide [PMID 15342952].
WIPI1 is affected by sertraline [PMID 15342952, 17567588]; silicon dioxide [PMID 25895662]; sodium arsenite [PMID 28595984, 34032870]; sotalol [PMID 17175557]; tamoxifen [PMID 15342952, 17175557]; temozolomide [PMID 31758290]; tert-butyl hydroperoxide [PMID 15336504]; testosterone [PMID 21592394]; tetracycline [PMID 17175557]; thapsigargin [PMID 22378314]; thioridazine [PMID 15342952, 17175557]; trovafloxacin [PMID 33609687]; tunicamycin [PMID 22378314, 29453283, 33545341]; valproic acid [PMID 17175557, 19101580, 21427059, 23179753, 24383497, 25979313 and 2 more]; zimeldine [PMID 15342952, 17175557].
WIPI1 is in a complex with ESR1; RORA.